Regulon: NtrC regulon
Organism: Vibrio fischeri ES114
Source: RegPrecise 3
Regulator type: Transcription factor
Regulation mode: activator (repressor)
Size: 5 genes in 3 operons
Method: comparative genomics reconstruction; positions are relative to the first gene's start codon
Biological process: Nitrogen assimilation
Effector: Phosphorylated NtrB, signal histidine kinase
Regulator family: Fis
Regulator locus tag: VF_0095
Regulog: NtrC - Vibrionales

Regulated operons:
Operon glnK-amtB
  Site: TGCACTATATTAGTGCG at -136 (score 5.6)
  glnK (VF_2153): Nitrogen regulatory protein P-II
  amtB (VF_2152): Ammonium transporter
Operon ntrB-ntrC
  Site: TGCACCATGATGGTGCA at -37 (score 5.8)
  ntrB (VF_0096): Nitrogen regulation protein NR(II) (EC 2.7.3.-)
  ntrC (VF_0095): Nitrogen regulation protein NR(I), Fis family
Operon glnA
  Site: TGCACCAAGATAGTGCA at -177 (score 5.6)
  glnA (VF_0098): Glutamine synthetase type I (EC 6.3.1.2)
